Enzymatic steps of the P
Biological characterization of chemically diverse compounds targeting the Plasmodium falciparum coenzyme A synthesis pathway. Sabine Fletcher, et al. Parasit Vectors. 2016;9:589. PMC5114727, F1

Enzymatic steps of the P. falciparum CoA synthesis pathway. Abbreviations: PanK, pantothenate kinase; PPCS, phosphopantothenoylcysteine syntetase; PPCDC, phosphopantothenoylcysteine decarboxylase; PPAT, pantetheinephosphate adenylyltransferase; DPCK, dephospho coenzyme A kinase

Text mining of the figure suggests these Homo sapiens genes: PPCS, PPCDC, PPAT
